decaprenylphosphoryl-beta-D-5-phosphoarabinofuranose (cpd15946) in ModelSEED biochemistry

formula C55H90O11P2, charge -2, mass 988.0

BiGG decdpa_tb

Formed in:
- 5-phosphoarabinose pyrophosphate + (E,E,E,E,E,E,E,Z,Z) decaprenyl phosphate <=> PPi + H+ + decaprenylphosphoryl-beta-D-5-phosphoarabinofuranose (rxn10740)
Consumed in:
- H2O + decaprenylphosphoryl-beta-D-5-phosphoarabinofuranose <=> Phosphate + H+ + decaprenylphosphoryl-beta-D-arabinofuranose (rxn10681)